Automatic matches of the figure's words to Homo sapiens gene names (unchecked): HLA-A, APC, CD40, CD4, TH, CD2

Caption: Specific T cell response in Chagas disease. The activation of T-cell immune responses is mediated by APCs, which deliver antigen-specific and costimulatory signals. Trypanosoma cruzi trypomastigote invades the host cell or is passively internalized, leading to the formation of the parasitophorous vacuole which fuses with a lysosome resulting in a phagolysosome. The parasite can escape to the cytoplasm (A) where it differentiates into the amastigote form and its proteins are targeted for proteosomal degradation. Peptides generated are then imported into the endoplasmic reticulum (ER) to be presented to CD8+ T cells in the context of MHC class I molecules. These molecules consists of a β2-microglobulin and a polymorphic alpha chain which contains the peptide binding groove and it is encoded by one of the mouse H2-K, H2-D and H2-L class I MHC genes and human HLA-A, -B or –C class I MHC genes. (B) Class II MHC is made up of polymorphic α and β chains that form the peptide binding groove, each encoding in mouse H2-A and H2-E class II MHC loci and in human HLA-DR, -DP and -DQ class II MHC loci. In the class II MHC pathway, proteins from parasite are degraded and antigenic peptides are loaded onto the binding cleft from the MHC. Peptide-MHC complexes are then presented in the host cell surface to the CD4+ T cell. In both CD8+ and CD4+ T cells, activation generates the expansion and differentiation into effector specific T cells (TE), their survival and function being sustained by cytokines and soluble mediators. Following antigen clearance, contraction takes place with a numerical reduction of antigen-specific cells. A subset of the activated T cells survives beyond this phase and differentiates into long-lasting memory T cells. During chronic infections, which entail persistent antigen exposure and/or inflammation, different degrees of dysfunctionality can be observed, including terminal differentiation and T cell exhaustion with progressive loss of effector functions and co-expression of inhibitor receptors. IL, interleukin; IFN, interferon; TNF, tumor necrosis factor; TH, T helper; Treg, regulatory T cell; TSCM, stem cell memory T cell.
Paper: T Cell Specificity: A Great Challenge in Chagas Disease. Fátima Ferragut, et al. Front Immunol. 2021;12:674078. PMC8276045, F2
Pathway figure: T Cell Specificity: A Great Challenge in Chagas Disease
